Pathway figure: MIEAP, a p53-downstream gene, is associated with suppression of breast cancer cell proliferation and better survival
Paper: MIEAP, a p53-downstream gene, is associated with suppression of breast cancer cell proliferation and better survival. Manabu Futamura, et al. Am J Cancer Res. 2021;11(12):6060-6073. PMC8727819, F5

Caption: Gene set enrichment analysis (GSEA) of mitochondria- and MIEAP-related gene sets from METABRIC and TCGA cohorts. Mitochondria-related gene sets (mitochondria pathway, oxidative phosphorylation, glycolysis, reactive oxygen species pathway, unfolded protein response, activation of Noxa and translocation to mitochondria, electron transport reaction pathway) and p53-related pathway (apoptosis, p53) are shown. Normalized enrichment score (NES) and false discovery rate (FDR) are indicated. According to recommendation by the GSEA software, FDR<0.25 was considered statistically significant.
